Pathway figure: Antiviral mechanisms in mammalian cells: IFN-based antiviral system, including IFN expression pathway (AE) and IFN response pathway (AR); the intrinsic antiviral pathway (B); and the RNAi antiviral pathway (C)
Paper: Utilization of Different Antiviral Mechanisms by Mammalian Embryonic Stem Cells and Differentiated Cells. Yan-Lin Guo. Immunol Cell Biol. ;95(1):17-23. PMC5568901, F1
Automatic matches of the figure's words to Homo sapiens gene names (unchecked): RNASEL, RNASE1, TLR3, CGAS, JAK1, TYK2

Caption: Schematic diagram of antiviral mechanisms in mammalian cells: IFN-based antiviral system, including IFN expression pathway (AE) and IFN response pathway (AR); the intrinsic antiviral pathway (B); and the RNAi antiviral pathway (C). The functionality of the pathways is denoted by: (++), fully developed; (+), partly developed; (−), not developed or severely attenuated; (?) uncertain or no sufficient data. DC, differentiated cells; ESC refers to both human and mouse ESCs. See the text for other abbreviations and further explanations.
